# Cholesterol 24-hydroxylase (gene CYP46A1, UniProt Q9Y6A2, HMDBP05063, locus 14q32.1); also called CH24H, Cytochrome P450 46A1

Organism: Homo sapiens
EC: 1.14.14.25
Location: Endoplasmic reticulum membrane; Single-pass membrane protein; Single-pass membrane protein; Microsome membrane
General function: Involved in monooxygenase activity
Specific function: Involved in the turnover of cholesterol. It converts cholesterol into 24S-hydroxycholesterol and, to a lesser extent, 25-hydroxycholesterol.
Domains: p450 (PF00067)

## Pathways
27-Hydroxylase Deficiency (SMP00720); Cerebrotendinous Xanthomatosis (CTX) (SMP00315); Congenital Bile Acid Synthesis Defect Type II (SMP00314); Congenital Bile Acid Synthesis Defect Type III (SMP00318); Familial Hypercholanemia (FHCA) (SMP00317); Primary bile acid biosynthesis (map00120); Primary bile acid biosynthesis (map00120); Zellweger Syndrome (SMP00316)

## Associated metabolites
Heme; NADP; NADPH; Cholesterol; Oxygen; 24-Hydroxycholesterol; Water

## Gene Ontology
Biological process: bile acid biosynthetic process; xenobiotic metabolic process; cholesterol catabolic process; nervous system development
Cellular component: endoplasmic reticulum membrane; integral to membrane
Function: cation binding; metal ion binding; binding; catalytic activity; transition metal ion binding; oxidoreductase activity; heme binding; monooxygenase activity; iron ion binding; electron carrier activity; ion binding
Molecular function: steroid hydroxylase activity; cholesterol 24-hydroxylase activity; heme binding; electron carrier activity; iron ion binding
Process: metabolic process; oxidation reduction

## References
PMID 15489334, PMID 10377398, PMID 14640697